MNXR161398: Phospholipid: diacylglycerol acyltransferase (16:1(9Z)/16:1(9Z)/18:2(9Z,12Z))

Reaction: Phosphatidylethanolamine(18:0/18:2(9Z,12Z)) (MNXM1093869) + 1,2-Diacyl-sn-glycerol (dihexadec-9-enoyl, n-C16:1) (MNXM3774) = Triacylglycerol (16:1(9Z)/16:1(9Z)/18:2(9Z,12Z)) (MNXM1094197) + 1-octadecanoyl-sn-glycero-3-phosphoethanolamine (MNXM722840)
Not balanced or not checked.

The same reaction in each source database:
- BiGG PLDAGAT_HDE_HDE_LNA_PE_12_c (Phospholipid: diacylglycerol acyltransferase (16:1(9Z)/16:1(9Z)/18:2(9Z,12Z))): 1-Acyl-sn-glycero-3-phosphoethanolamine (n-C18:0) + Triacylglycerol (16:1(9Z)/16:1(9Z)/18:2(9Z,12Z)) = 1,2-Diacyl-sn-glycerol (dihexadec-9-enoyl, n-C16:1) + Phosphatidylethanolamine(18:0/18:2(9Z,12Z))
